Regulator: COL4A2
Type: protein
Organism: Homo sapiens
Identifier: P08572
Protein name: Collagen alpha-2(IV) chain

Targets:
COL4A2 up-regulates ECM_synthesis (phenotype). PMID 12778132
COL4A2 up-regulates the activity of A1/b1 integrin (complex) by binding. PMID 35267698
COL4A2 up-regulates the activity of A2/b1 integrin (complex) by binding. PMID 12123670